1D-myo-inositol hexakisphosphate biosynthesis I (from Ins(1,4,5)P3)

Source: MetaCyc pathway diagram

Processes:
1. ATP + Ins(1,4,5)P3 => ADP + H+ + D-myo-inositol (1,3,4,5)-tetrakisphosphate
   catalysed by: inositol-trisphosphate 3-kinase C (needs or is activated by Ca2+); IP3K (needs or is activated by Ca2+); inositol 1,3,4,6-tetrakisphosphate 5-kinase [nuclear lumen]; YDR173C
2. ATP + D-myo-inositol (1,3,4,5)-tetrakisphosphate => ADP + H+ + D-myo-inositol 1,3,4,5,6-pentakisphosphate
   catalysed by: inositol polyphosphate multiple-kinase 2α; inositol polyphosphate multiple-kinase 2β; YDR173C
3. ATP + Ins(1,4,5)P3 => D-myo-inositol (1,4,5,6)-tetrakisphosphate + ADP + H+
   catalysed by: inositol polyphosphate multiple-kinase 2α; YDR173C; inositol polyphosphate multiple-kinase 2β
4. D-myo-inositol (1,4,5,6)-tetrakisphosphate + ATP => H+ + D-myo-inositol 1,3,4,5,6-pentakisphosphate + ADP
   catalysed by: YDR173C; inositol polyphosphate multiple-kinase 2α; inositol 1,3,4,6-tetrakisphosphate 5-kinase [nuclear lumen]; inositol polyphosphate multiple-kinase 2β
5. ATP + D-myo-inositol 1,3,4,5,6-pentakisphosphate => H+ + Ins(1,2,3,4,5,6)P6 + ADP
   catalysed by: polyphosphate 2-kinase; Ins(1,4,5,6)P4 2-kinase / Ins(1,3,4,5,6)P5 2-kinase (inhibited by potassium chloride, Ca2+); YDR315C; inositol-1,3,4,5,6-pentakisphosphate 2-kinase

Identifier: PWY-6361
